TMX1: innate immunity interactions
Curated in InnateDB. Organism: Homo sapiens.

ADRB2 physically associates with TMX1 (physical association). coimmunoprecipitation, epithelial cell, embryonic kidney cell line, PMID 23798571